Pathway figure: Common signaling pathway for IL-1 family cytokines
Paper: The Roles of IL-1 Family Cytokines in the Pathogenesis of Systemic Sclerosis. Dan Xu, et al. Front Immunol. 2019;10:2025. PMC6753625, F1
Possible Homo sapiens genes, matched automatically to the figure's text: IL36A, IL33, TRAF6, IL1R1, ST2

Caption: Common signaling pathway for IL-1 family cytokines. IL-1α, IL-1β, IL-18, IL-33, and IL-36 bind to IL-1R family members, recruiting MyD88, IRAK4, TRAF6, which resulted in the activation of NF-κB and MAPK and then promoting the transcription of several inflammatory genes. IL-37 and IL-38 exert anti-inflammatory effects by inhibiting NF-κB and MAPK signaling. IL-1Ra and IL-36 Ra cannot recruit the signaling chain.
